Ortholog: proto-oncogene serine/threonine-protein kinase Pim-3
KEGG ortholog K08807
Symbol: PIM3
EC: 2.7.11.1

## Functional classification
KEGG Orthology (KO) > Brite Hierarchies > Protein families: metabolism > Protein kinases
Enzymes > 2. Transferases > 2.7  Transferring phosphorus-containing groups > 2.7.11  Protein-serine/threonine kinases > 2.7.11.1  non-specific serine/threonine protein kinase
Protein kinases > Serine/threonine kinases: CAMK group > PIM family [OT]

## Genes in model organisms
Homo sapiens (human): PIM3
Mus musculus (house mouse): Pim3
Rattus norvegicus (rat): Pim3
Danio rerio (zebrafish): pim3

## References
Fujii C et al. Aberrant expression of serine/threonine kinase Pim-3 in hepatocellular carcinoma development and its role in the proliferation of human hepatoma cell lines. Int J Cancer 114:209-18 (2005) doi:10.1002/ijc.20719
